# C1b-C1b:C5a+*-*+C6a:C5a-C5a; C5a-C5a:C1b+*-*+S2a:C1b+O5a-C1b+O5a
KEGG reaction class RC02932 (atom-type changes at the reaction centre, the different atoms and the matched atoms)

## Substrate-product pairs
- Malonyl-CoA / 3,5,7,9,11,13,15-Heptaoxo-hexadecanoyl-[acp]
- Malonyl-CoA / 3,5,7,9,11,13,15-Heptaoxo-octadecanoyl-[acp]
- Malonyl-CoA / 3,5,7,9,11,13,15,17,19-Nonaoxo-eicosanoyl-[acp]
- Malonyl-CoA / 3,5,7,9,11,13,15,17,19-Nonaoxo-henicosanoyl-[acp]
- Malonyl-CoA / 3,5,7,9,11,13,15,17,19-Nonaoxo-docosanoyl-[acp]
- Malonyl-CoA / 18-Carbamoyl-3,5,7,9,11,13,15,17-octaoxooctadecanoyl-[acp]

## Reactions
- Acetyl-CoA + 7 Malonyl-CoA + Acyl-carrier protein <=> 3,5,7,9,11,13,15-Heptaoxo-hexadecanoyl-[acp] + 7 CO2 + 7 CoA (R06635)
- Butanoyl-CoA + 7 Malonyl-CoA + Acyl-carrier protein <=> 3,5,7,9,11,13,15-Heptaoxo-octadecanoyl-[acp] + 7 CO2 + 7 CoA (R06637)
- Malonamoyl-CoA + 8 Malonyl-CoA + Acyl-carrier protein <=> 18-Carbamoyl-3,5,7,9,11,13,15,17-octaoxooctadecanoyl-[acp] + 8 CO2 + 9 CoA (R06641)
- 10 Malonyl-CoA + Acyl-carrier protein <=> 3,5,7,9,11,13,15,17,19-Nonaoxo-eicosanoyl-[acp] + 10 CO2 + 10 CoA (R06643)
- Propanoyl-CoA + 9 Malonyl-CoA + Acyl-carrier protein <=> 3,5,7,9,11,13,15,17,19-Nonaoxo-henicosanoyl-[acp] + 9 CO2 + 9 CoA (R06644)
- Butanoyl-CoA + 9 Malonyl-CoA + Acyl-carrier protein <=> 3,5,7,9,11,13,15,17,19-Nonaoxo-docosanoyl-[acp] + 9 CO2 + 9 CoA (R06645)
- 8 Malonyl-CoA + Acyl-carrier protein <=> 3,5,7,9,11,13,15-Heptaoxo-hexadecanoyl-[acp] + 8 CO2 + 8 CoA (R09258)

## Pathways
- Metabolic pathways (rn01100)
- Biosynthesis of secondary metabolites (rn01110)

## Orthologs
- minimal PKS ketosynthase (KS/KS alpha) [EC:2.3.1.- 2.3.1.260 2.3.1.235] (K05551)
- minimal PKS chain-length factor (CLF/KS beta) [EC:2.3.1.- 2.3.1.260 2.3.1.235] (K05552)
- minimal PKS acyl carrier protein (K05553)
